Target: MRPS15
Organism: Homo sapiens
Identifier: P82914
Protein name: Small ribosomal subunit protein uS15m

Regulation collected from pathway and interaction resources:
Binding partners, no direction known: MRPS27 [HINT, IntAct; PMID 22841715, 32522994, 32737313, 33602856, 33961781, 34127662, 35676484, 36480258, 37141370, 37503168]

Intercellular roles and location: intracellular